Organism: Homo sapiens

Regulation collected from pathway and interaction resources:
- IL6 (Interleukin-6) represses transcription of [this gene product] [TransmiR; PMID 23110045]
- LIN28A (Protein lin-28 homolog A) represses transcription of [this gene product] [TransmiR; PMID 23728999]
- STAT3 (Signal transducer and activator of transcription 3) induces transcription of [this gene product] [TransmiR; PMID 23333300]

Target: hsa-miR-370-5p
Identifier: MIMAT0026483